Phospholipid Transporter/Phosphatase (PL-TP) Superfamily (Transporter Classification Database)

The PL-TP superfamily consists of proteins with N-terminal integral membrane transporter domains and C-terminal hydrophilic phosphatase domains. The cardiolipin transporter (TC# 2.A.127.1.1) is the best characterized member of the superfamily.
2.A.127 - The Enterobacterial Cardiolipin Transporter (CLT) Family
9.B.105 - The Lead Resistance Fusion Protein (PbrBC) Family